3,4-dihydroxybenzaldoxime
Homo sapiens, Comparative Toxicogenomics Database, MeSH C053286

Interactions in context:
- 3,4-dihydroxybenzaldoxime analog binds to and results in increased activity of ESR1 protein (PMID 12954056)
- 3,4-dihydroxybenzaldoxime analog binds to and results in increased activity of ESR2 protein (PMID 12954056)
